Ortholog: microphthalmia-associated transcription factor
KEGG ortholog K09455
Symbol: MITF

## Pathways
- Mitophagy - animal (map04137)
- Lysosome (map04142)
- Osteoclast differentiation (map04380)
- Melanogenesis (map04916)
- Pathways in cancer (map05200)
- Transcriptional misregulation in cancer (map05202)
- Melanoma (map05218)

## Diseases
- Melanoma (H00038)
- Ocular albinism (H00169)
- Waardenburg syndrome (H00759)
- Tietz syndrome (H01187)
- Coloboma, osteopetrosis, microphthalmia, macrocephaly, albinism, and deafness (H03063)

## Functional classification
- KEGG Orthology (KO) > Brite Hierarchies > Protein families: genetic information processing > Transcription factors
- Transcription factors > Eukaryotic type > Basic helix-loop-helix/leucine zipper (bHLH-ZIP) > Ubiquitous bHLH-ZIP factors

## Genes in model organisms
- Homo sapiens (human): MITF
- Mus musculus (house mouse): Mitf
- Rattus norvegicus (rat): Mitf
- Danio rerio (zebrafish): mitfb, mitfa

## References
- Genovese G et al. The tumor suppressor HINT1 regulates MITF and beta-catenin transcriptional activity in melanoma cells. Cell Cycle 11:2206-15 (2012) doi:10.4161/cc.20765
